MNXR201515: 6-deoxy-6-sulfo-D-fructose:D-glyceraldehyde-3-phosphate glycolaldehydetransferase

Reaction: D-glyceraldehyde 3-phosphate + 6-deoxy-6-sulfo-D-fructose = 4-deoxy-4-sulfo-D-erythrose + D-xylulose 5-phosphate
Mass and charge balanced.
Compounds:
- D-glyceraldehyde 3-phosphate (MNXM1372045; chebi:59776), C3H5O6P, charge -2, SMILES O=C[C@H](O)COP(=O)([O-])[O-]
- 6-deoxy-6-sulfo-D-fructose (MNXM145745; chebi:77133), C6H11O8S, charge -1, SMILES O=S(=O)([O-])C[C@H]1OC(O)(CO)[C@@H](O)[C@@H]1O
- 4-deoxy-4-sulfo-D-erythrose (MNXM1376841; chebi:189857), C4H7O6S, charge -1, SMILES O=C[C@H](O)[C@H](O)CS(=O)(=O)[O-]
- D-xylulose 5-phosphate (MNXM186; chebi:57737), C5H9O8P, charge -2, SMILES O=C(CO)[C@@H](O)[C@H](O)COP(=O)([O-])[O-]
EC numbers: 2.2.1.15 (6-deoxy-6-sulfo-D-fructose transketolase)

The same reaction in each source database:
- KEGG R13000 (6-deoxy-6-sulfo-D-fructose:D-glyceraldehyde-3-phosphate glycolaldehydetransferase): 6-Deoxy-6-sulfo-D-fructose + D-Glyceraldehyde 3-phosphate <=> D-Xylulose 5-phosphate + 4-Deoxy-4-sulfo-D-erythrose
- MetaCyc RXN-22969: 6-deoxy-6-sulfo-D-fructose + D-glyceraldehyde 3-phosphate => D-xylulose 5-phosphate + 4-deoxy-4-sulfo-D-erythrose
- Rhea 70803: 6-deoxy-6-sulfo-D-fructose + D-glyceraldehyde 3-phosphate = 4-deoxy-4-sulfo-D-erythrose + D-xylulose 5-phosphate
